# RBBP8
Organism: Homo sapiens
Identifier: Q99708
Protein name: DNA endonuclease RBBP8

Regulation collected from pathway and interaction resources:
- BRCA1 (Breast cancer type 1 susceptibility protein) activates (majority of sources) or inhibits RBBP8 [BioGRID, Cui2007, HINT, HPRD, IntAct, LMPID, Lit-BM-17, REACH, SIGNOR, SPIKE, Wang; PMID 15485915, 25310973, 10196224, 10764811, 11739404, 16101277, 16818604, 17525340, 18285836, 19369211, 19452558, 34591612, 9738006, 9811458, 14578343, 10910365, 11689934, 16843262, 17525342, 20351172, 21908405, 23416467, 24085845, 25184681, 25252691, 25659039, 26387952, 22743550, 16713569, 17965729, 18369654, 19442256]
- ATR (Serine/threonine-protein kinase ATR) activates RBBP8 [ACSN, PhosphoSite, REACH, SIGNOR, Sparser, iPTMnet; PMID 11877377, 15459660, 15485915, 15798197, 17102137, 17116885, 17296725, 17384638, 17582221, 18511906, 18677104, 18716619, 19282663, 19357644, 19490890, 19622404, 19793801, 20051983, 23273981, 24238855, 24842372, 25956864, 30135856, 31097467]
- ATM (Serine-protein kinase ATM) inhibits (majority of sources) or activates RBBP8 [HINT, HPRD, HPRD-phos, InnateDB, NCI-PID, NetworKIN, PhosphoPoint, PhosphoSite, REACH, RLIMS-P, SIGNOR, SPIKE, Sparser, Wang, dbPTM, iPTMnet, phosphoELM; PMID 10910365, 22544744, 23468639, 11689934, 10608806, 17570479, 24837676, 16249056, 22743550, 23200932, 23675572, 31097467, 17525332]
- CDK2 (Cyclin-dependent kinase 2) activates RBBP8 [PhosphoSite, REACH, SIGNOR, Sparser, iPTMnet; PMID 19202191, 23623683, 33097710, 15485915, 17570479, 18832049, 22743550, 24236237, 24982848, 25956864, 27308383, 28512351]
- SIAH1 (E3 ubiquitin-protein ligase SIAH1) acts on RBBP8 [ACSN, HPRD, Lit-BM-17; PMID 14654780, 19607803, 19788416, 20682032, 21466614, 9403064, 26387952]
- SIAH2 (E3 ubiquitin-protein ligase SIAH2) acts on RBBP8 [ACSN, HINT, HPRD; PMID 14654780, 19607803, 19788416, 20682032, 21466614, 9403064, 36155803]
- CDK1 (Cyclin-dependent kinase 1) acts on RBBP8 [NetworKIN, PhosphoSite, REACH, Sparser, dbPTM; PMID 17570479, 15485915, 16101277, 30657944, 19202191]
- KLHL15 (Kelch-like protein 15) inhibits RBBP8 [HINT, SIGNOR; PMID 27561354, 33961781, 35219381]
- CCNA2+CDK2 complex activates RBBP8 [SIGNOR, SPIKE; PMID 15485915, 19202191]
- E2F1 (Transcription factor E2F1) activates RBBP8 [ACSN, SPIKE; PMID 12909625, 18319725]
- E2F4 (Transcription factor E2F4) activates RBBP8 [ACSN, SPIKE; PMID 12909625, 18319725]
- E2F6 (Transcription factor E2F6) inhibits RBBP8 [ACSN, SPIKE, Wang; PMID 12909625, 18319725]
- PLK1 (Serine/threonine-protein kinase PLK1) activates RBBP8 [PhosphoSite, REACH, SIGNOR; PMID 30202980, 34343212]
- CCNA2+CDK1 complex activates RBBP8 [SPIKE; PMID 19202191]
- CUL3+RBX1+SKP1 complex inhibits RBBP8 [SIGNOR; PMID 27561354]
- MRE11+NBN+RAD50 complex activates RBBP8 [SPIKE; PMID 17965729]
- PAN2 (PAN2-PAN3 deadenylation complex catalytic subunit PAN2) activates RBBP8 [SIGNOR; PMID 33097710]
- PKM (Pyruvate kinase PKM) activates RBBP8 [PhosphoSite, SIGNOR, Sparser; PMID 30297868]
- SIRT6 (NAD-dependent protein deacylase sirtuin-6) activates RBBP8 [SPIKE; PMID 20829486]
- Signalling regulators without a cited paper, each acts on RBBP8: AURKA [PhosphoSite]
- Signalling regulators without a cited paper, each activates RBBP8: DDAH2 [Wang]
- Signalling regulators without a cited paper, each inhibits RBBP8: TFDP1, TFDP2 [Wang]
- AR (Androgen receptor) regulates transcription of RBBP8 [HTRIdb; PMID 20610535]
- E2F6 (Transcription factor E2F6) represses transcription of RBBP8 [ARACNe-GTEx, NTNU.Curated, TFactS, DoRothEA confidence A; PMID 12909625]
- YBX1 (Y-box-binding protein 1) represses transcription of RBBP8 [ARACNe-GTEx, TRRUST, DoRothEA confidence A; PMID 20596676]
- ZNF350 (Zinc finger protein 350) induces transcription of RBBP8 [TRRUST, DoRothEA confidence D; PMID 20713352]
- Phosphorylation at Thr126 by PKM [PhosphoSite, SIGNOR, Sparser; PMID 30297868]
- Phosphorylation at Thr315 by CDK2 [PhosphoSite, REACH, Sparser; PMID 24982848]
- Phosphorylation at Ser327 by CDK2 [REACH, SIGNOR, Sparser; PMID 15485915, 17570479, 18832049, 22743550, 24236237, 27308383]; CCNA2 [REACH, SIGNOR, Sparser; PMID 15485915, 17570479, 18832049, 22743550, 24236237, 27308383]; CDK1 [KEA, PhosphoSite, REACH, Sparser; PMID 17570479, 30657944]; AURKA [PhosphoSite]
- Phosphorylation at Ser593 by AURKA [PhosphoSite]
- Phosphorylation at Ser664 by ATM [HPRD, KEA, NCI-PID, PhosphoSite, REACH, RLIMS-P, SIGNOR, Sparser, dbPTM, phosphoELM; PMID 10910365, 11689934, 17570479, 16249056, 22743550, 23675572]
- Phosphorylation at Thr693 by PLK1 [PhosphoSite]
- Phosphorylation at Ser723 by PLK1 [PhosphoSite, REACH; PMID 34343212]
- Phosphorylation at Thr731 by PLK1 [PhosphoSite]
- Phosphorylation at Ser745 by ATM [HPRD, KEA, NCI-PID, PhosphoSite, REACH, SIGNOR, Sparser, dbPTM, phosphoELM; PMID 10910365, 11689934, 17570479, 16249056, 22743550, 23675572]
- Phosphorylation at Ser750 by ATM [KEA; PMID 10910365, 11689934]
- Phosphorylation at Thr847 by CDK2 [PhosphoSite, REACH, SIGNOR, Sparser; PMID 19202191, 25956864, 28512351]; CDK1 [dbPTM; PMID 19202191]
- Phosphorylation at Thr859 by ATR [PhosphoSite, REACH, SIGNOR, Sparser; PMID 23273981, 24238855, 24842372, 25956864, 30135856, 31097467]
- Binding partners, no direction known: AATF [Lit-BM-17, SPIKE; PMID 10783144, 16189514]; BARD1 [BioGRID, HPRD, Wang; PMID 21335604, 10764811]; CTBP1 [DIP, HINT, HPRD, IntAct, LMPID, Lit-BM-17, SPIKE; PMID 10449734, 26807646, 10196224, 16287852, 9535825, 11313276, 16713569]; CTBP2 [HINT, Lit-BM-17; PMID 26807646, 21988832]; EXO1 [HINT, IntAct; PMID 21052091, 26807646]; FANCD2 [BioGRID, HINT; PMID 24556218, 24794430, 24794434]; FXR2 [HPRD, SPIKE; PMID 16189514, 16713569]; HID1 [HPRD, SPIKE; PMID 16189514]; IKZF1 [HPRD, SPIKE; PMID 11959865, 16189514]; IKZF3 [HPRD, SPIKE; PMID 12015313, 16189514]; LIMS1 [HPRD, SPIKE; PMID 16189514]; LMO2 [HPRD, SPIKE; PMID 11751867, 16189514]; LMO4 [HINT, HPRD, Lit-BM-17, SPIKE; PMID 11751867, 12925972, 26387952]; NBN [HINT, SPIKE, Wang; PMID 22565321, 23468639, 25558984, 27561354, 18171670]; NTAQ1 [HPRD, SPIKE; PMID 16189514, 17145710]; PCNA [HPRD, Lit-BM-17, SPIKE; PMID 19342888]; PIN1 [HPRD, SPIKE; PMID 16189514, 16713569]; PSIP1 [DIP, IntAct; PMID 22773103]; RB1 [BioGRID, DIP, ELM, HINT, HPRD, LMPID, Lit-BM-17, SPIKE; PMID 16581787, 10449734, 22773103, 17214969, 9721205, 10779361, 16189514]; RBBP8 [DIP, HINT, HPRD, IntAct; PMID 25558984, 15084581, 17214969, 34129781]; RBL1 [HINT, HPRD, SPIKE; PMID 9721205, 10449734, 16189514]; RBL2 [DIP, HINT, HPRD, Lit-BM-17, SPIKE; PMID 10449734, 16600870, 9721205]

Intercellular roles and location: intracellular